FAM78A (Homo sapiens): relations recorded in Comparative Toxicogenomics Database
Pathway Commons computed the links between genes from records about chemicals. Many just mean that two genes share a chemical or a treatment in the cited papers.

FAM78A has its expression controlled by INS [PMID 28628672]; NOG [PMID 27188386].
FAM78A is affected by 17beta-estradiol [PMID 19484750, 31614463]; 3-isobutyl-1-methyl-7H-xanthine [PMID 28628672]; Licochalcone B [PMID 33647349]; N(alpha)-methyl-L-tryptophan [PMID 31054353]; N-methyl-4-phenylpyridinium [PMID 24810058]; S-(1,2-dichlorovinyl)-L-cysteine [PMID 35811015]; all-trans-retinoic acid [PMID 23830798]; benzo[a]pyrene [PMID 27901495]; benzo[e]pyrene [PMID 30157460]; bisphenol A [PMID 31601247]; bisphenol F [PMID 28628672]; butanal [PMID 26079696]; cisplatin [PMID 27594783]; dexamethasone [PMID 28628672]; dorsomorphin [PMID 27188386]; entinostat [PMID 26272509, 27188386]; fulvestrant [PMID 31601247]; indometacin [PMID 28628672]; lipopolysaccharide [PMID 35811015]; methapyrilene [PMID 30157460]; methyl methanesulfonate [PMID 23649840]; nickel atom [PMID 23195993, 25583101]; triclosan [PMID 30510588]; valproic acid [PMID 23179753, 25979313, 26272509, 27188386, 29154799].